Curated chemical-gene interactions, Comparative Toxicogenomics Database
Organism: Canis lupus familiaris

Effects on cell and tissue processes:
- the compound results in decreased induction by virus of host autophagy, in Madin Darby Canine Kidney Cells (PMID 28233349)
- the compound results in decreased killing by symbiont of host cells, in Madin Darby Canine Kidney Cells (PMID 28233349)
- the compound results in decreased viral gene expression, in Madin Darby Canine Kidney Cells (PMID 28233349)

Compound: 2,4-Dichlorophenoxyacetic Acid (MeSH D015084)
